Tetrahydrofolate interconversion in Drosophila melanogaster (Fruit fly)

Class: One-carbon metabolism

Member: C-1-tetrahydrofolate synthase, cytoplasmic, gene pug, UniProt O96553, EC 1.5.1.5, 3.5.4.9, 6.3.4.3
  (6R)-5,10-methylene-5,6,7,8-tetrahydrofolate + NADP(+) = (6R)-5,10-methenyltetrahydrofolate + NADPH [RHEA:22812]
  (6R)-5,10-methenyltetrahydrofolate + H2O = (6R)-10-formyltetrahydrofolate + H(+) [RHEA:23700]
  (6S)-5,6,7,8-tetrahydrofolate + formate + ATP = (6R)-10-formyltetrahydrofolate + ADP + phosphate [RHEA:20221]
  Location: Cytoplasm
